Relations of Homo sapiens ATP13A5 in Comparative Toxicogenomics Database, through Pathway Commons
Gene-to-gene relations here were derived automatically, often by joining two papers through a shared chemical. They need not mean that one gene acts on the other.

ATP13A5 is affected by CGP 52608 [PMID 28238834]; aflatoxin B1 [PMID 27153756]; benzo[a]pyrene [PMID 27901495]; geldanamycin [PMID 26705709]; leflunomide [PMID 28988120]; mercury dichloride [PMID 27188386]; nickel atom [PMID 24768652, 25583101]; valproic acid [PMID 27188386, 29154799]; vorinostat [PMID 27188386].
ATP13A5 is in a complex with RORA.